MNXR95169: ABO blood group (transferase A, alpha 1-3-N-acetylgalactosaminyltransferase; transferase B, alpha 1-3-galactosyltransferase)

Reaction: UDP-N-acetyl-alpha-D-galactosamine + Type IH glycolipid = UDP + Type IA glycolipid
Not balanced or not checked.
Compounds:
- UDP-N-acetyl-alpha-D-galactosamine (MNXM1100890; chebi:67138), C17H25N3O17P2, charge -2, SMILES CC(=O)N[C@H]1[C@@H](OP(=O)([O-])OP(=O)([O-])OC[C@H]2O[C@@H](N3C=CC(=O)NC3=O)[C@H](O)[C@@H]2O)O[C@H](CO)[C@H](O)[C@@H]1O
- Type IH glycolipid (MNXM163601; biggM:fucgalacglcgalgluside_cho)
- UDP (MNXM1102128; chebi:58223), C9H11N2O12P2, charge -3, SMILES O=C1C=CN([C@@H]2O[C@H](COP(=O)([O-])OP(=O)([O-])[O-])[C@@H](O)[C@H]2O)C(=O)N1
- Type IA glycolipid (MNXM41055; biggM:acgalfucgalacglcgalgluside_hs), C59H102N3O32*, charge 0, SMILES [*]C(=O)N[C@@H](CO[C@@H]1O[C@H](CO)[C@@H](O[C@@H]2O[C@H](CO)[C@H](O)[C@H](O[C@@H]3O[C@H](CO)[C@@H](O)[C@H](O[C@@H]4O[C@H](CO)[C@H](O)[C@H](O[C@H]5O[C@H](CO)[C@H](O)[C@H](O)[C@H]5NC(C)=O)[C@H]4O[C@@H]4O[C@@H](C)[C@@H](O)[C@@H](O)[C@@H]4O)[C@H]3NC(C)=O)[C@H]2O)[C@H](O)[C@H]1O)[C@H](O)/C=C/CCCCCCCCCCCCC

The same reaction in each source database:
- BiGG ABO1g_cho (ABO blood group (transferase A, alpha 1-3-N-acetylgalactosaminyltransferase; transferase B, alpha 1-3-galactosyltransferase)): H+ + UDP C9H11N2O12P2 + Type IA glycolipid = UDP-N-acetyl-D-galactosamine + Type IH glycolipid
